Text mining of the figure suggests these Homo sapiens genes: CTTN, YAP1, SRF

Caption: Schematic illustration of the actin-MRTFA-SRF and YAP1 signaling pathway regulated by CTTN
Paper: Essential Role of Cortactin in Myogenic Differentiation: Regulating Actin Dynamics and Myocardin-Related Transcription Factor A-Serum Response Factor (MRTFA-SRF) Signaling. Quoc Kiet Ly, et al. Int J Mol Sci. 2024 Dec;25(24). PMC11677934, F8
Pathway figure: Essential Role of Cortactin in Myogenic Differentiation: Regulating Actin Dynamics and Myocardin-Related Transcription Factor A-Serum Response Factor (MRTFA-SRF) Signaling
